FZD2 (Homo sapiens): relations recorded in Comparative Toxicogenomics Database
Pathway Commons computed the links between genes from records about chemicals. Many just mean that two genes share a chemical or a treatment in the cited papers.

FZD2 has its expression controlled by AGT; BRCA1 [PMID 25522274]; INS [PMID 28628672]; NOG [PMID 27188386]; TP53 [PMID 16966095].
FZD2 is affected by (-)-epigallocatechin 3-gallate [PMID 22079256]; 17beta-estradiol [PMID 14699072, 31614463]; 2-methylcholine [PMID 21179406]; 2-palmitoylglycerol [PMID 37199045]; 3-isobutyl-1-methyl-7H-xanthine [PMID 28628672]; 4,4'-sulfonyldiphenol [PMID 28628672]; Delta(9)-tetrahydrocannabinol [PMID 29408467, 29691375]; L-ascorbic acid [PMID 17639512]; Resveratrol [PMID 19167446]; S-(1,2-dichlorovinyl)-L-cysteine [PMID 35811015]; Salinomycin [PMID 19682730]; acrylamide [PMID 32763439]; aflatoxin B1 [PMID 27153756]; all-trans-retinoic acid [PMID 20530235, 21934132]; antimycin A [PMID 33512557]; aristolochic acid A [PMID 33212167]; avobenzone [PMID 31016361]; benzo[a]pyrene diol epoxide I [PMID 20382639]; bisphenol A [PMID 28628672, 31601247]; bisphenol F [PMID 28628672]; cadmium atom [PMID 23369406]; carbamazepine [PMID 25979313]; cinnamaldehyde [PMID 17178418]; cisplatin [PMID 27392435]; coumestrol [PMID 19167446].
FZD2 is affected by cyclosporin A [PMID 20106945]; dexamethasone [PMID 25047013, 28628672]; diethylstilbestrol [PMID 15766595]; dorsomorphin [PMID 27188386]; doxorubicin [PMID 29803840]; entinostat [PMID 26272509, 27188386]; fulvestrant [PMID 31601247]; hydrogen peroxide [PMID 20044591]; hydroquinone [PMID 31256213]; indometacin [PMID 28628672]; lipopolysaccharide [PMID 35811015]; methotrexate [PMID 17379860]; methylmercury chloride [PMID 28001369]; niclosamide [PMID 22576131, 36318118]; p-chloromercuribenzoic acid [PMID 26272509]; panobinostat [PMID 26272509, 27188386]; phenylmercury acetate [PMID 26272509, 27188386]; potassium chromate [PMID 22079256]; quercetin [PMID 17639512]; sodium arsenite; tebufenpyrad [PMID 33512557]; temozolomide [PMID 31758290]; thimerosal [PMID 27188386]; trichostatin A [PMID 24935251, 26272509, 27188386]; valproic acid [PMID 17292431, 23179753, 24383497, 24935251, 25979313, 26272509 and 2 more].
FZD2 is affected by valsartan [PMID 19225232]; vanillin [PMID 17178418]; vorinostat [PMID 26272509, 27188386].